Organism: Mus musculus
Source: CORUM 5.0

Subunits:
- Grin2a
- Lrp8

Complex: Grin2a-Lrp8 complex